Data on one enzyme class from the literature (BRENDA) (part 2 of 3)
Reaction: acetaldehyde + CoA + NAD+ = acetyl-CoA + NADH + H+
Natural substrates and products in Leuconostoc mesenteroides: acetaldehyde + CoA + NAD+ <=> acetyl-CoA + NADH (ethanol production in aerobic glucose dissimilation) [Kazahaya 1972]
Substrates and products in Leuconostoc mesenteroides: acetaldehyde + CoA + NAD+ <=> acetyl-CoA + NADH [Kazahaya 1972, Koo 2005]; isobutyraldehyde + CoA + NAD+ -> isobutyryl-CoA + NADH [Kazahaya 1972]; not: benzaldehyde [Kazahaya 1972]; n-butyraldehyde + CoA + NAD+ <=> n-butyryl-CoA + NADH [Kazahaya 1972]; propanal + CoA + NAD+ -> propionyl-CoA + NADH [Kazahaya 1972]
Cofactors in Leuconostoc mesenteroides: CoA [Kazahaya 1972]; NAD+ (no reaction with NADP+) [Kazahaya 1972]
Activators (+) in Leuconostoc mesenteroides: GSH (7fold activation) [Kazahaya 1972]
Inhibitors (-) in Leuconostoc mesenteroides: ADP (1 mM 42% inhibition, competitive to NAD+) [Kazahaya 1972]; AgNO3 (1 mM 20% inhibition) [Kazahaya 1972]; AMP (1 mM 48% inhibition, competitive to NAD+) [Kazahaya 1972]; ATP (1 mM 38% inhibition, competitive to NAD+) [Kazahaya 1972]; CuSO4 (1 mM 49% inhibition) [Kazahaya 1972]; HgCl2 (1 mM 31% inhibition) [Kazahaya 1972]; low ionic strength buffers, 0.2 M boric acid/Na2CO3, 0.2 M glycine/NaOH, 0.2 M NH4Cl/NH4OH, pH 8.0, not inhibitory at 1 mM: K+, Na+, Li+, Mg2+, Mn2+, Zn2 +, Ca2+, Fe2+, Fe3+, EDTA, p-chloromercuribenzoate, iodoacetate, N3-, dipyridyl, lactic acid, acetic acid, ethanol, acetylphosphate, pyruvic acid, adenine, adenosine, guanine, guanosine, GMP, GDP, not inhibitory at 0.1 mM: NADP+, NADPH [Kazahaya 1972]; Na2HAsO4 (1 mM 100% inhibition, 0.1 mM 32% inhibition) [Kazahaya 1972]
Ki in Leuconostoc mesenteroides: 0.75 mM for AMP [Kazahaya 1972]; 2.5 mM for ADP [Kazahaya 1972]; 8.6 mM for ATP [Kazahaya 1972]
KM in Leuconostoc mesenteroides: 0.009 mM for CoA [Kazahaya 1972]; 0.17 mM for NAD+ [Kazahaya 1972]; 3.7 mM for acetaldehyde [Kazahaya 1972]
Specific activity in Leuconostoc mesenteroides: 0.87 µmol/min/mg [Kazahaya 1972]; 1.6 µmol/min/mg (crude extracts from expression in Escherichia coli DH5alpha, one unit is defined as the amount of enzyme activity that catalysed the transformation of 1 micromol NADH per min) [Koo 2005]; 1.7 µmol/min/mg (crude extracts from expression in Escherichia coli BL21, one unit is defined as the amount of enzyme activity that catalysed the transformation of 1 micromol NADH per min) [Koo 2005]
Source tissue in Leuconostoc mesenteroides: cell culture [Koo 2005]
Molecular weight in Leuconostoc mesenteroides: 96600 Da (deduced from sequence) [Koo 2005]
pH optimum in Leuconostoc mesenteroides: 8 [Kazahaya 1972]
Temperature optimum in Leuconostoc mesenteroides: 30 °C [Kazahaya 1972]
Thermal stability in Leuconostoc mesenteroides: 40 °C (15 min, 30% activity left) [Kazahaya 1972]; 45 °C (15 min, inactivation) [Kazahaya 1972]
Cloning in Leuconostoc mesenteroides: expression in Escherichia coli BL21 and DH5alpha [Koo 2005]
Purification in Leuconostoc mesenteroides: partial [Kazahaya 1972]
Reaction and mechanism in Clostridium beijerinckii: acetaldehyde + CoA + NAD+ = acetyl-CoA + NADH + H+ (bi-uni-uni-uni-ping-pong mechanism) [Yan 1990]
Natural substrates and products in Clostridium beijerinckii: acetaldehyde + CoA + NAD+ <=> acetyl-CoA + NADH [Yan 1990]
Substrates and products in Clostridium beijerinckii: acetyl-CoA + NADPH + H+ <=> acetaldehyde + CoA + NADP+ [Yan 1990]; butyryl-CoA + NADPH + H+ <=> butyraldehyde + CoA + NADP+ [Yan 1990]; n-butyraldehyde + CoA + NAD+ <=> n-butyryl-CoA + NADH [Yan 1990]
Cofactors in Clostridium beijerinckii: CoA [Yan 1990]; NAD+ [Yan 1990]; NADH (shows also activity with NADPH, NADH is more effective than NADPH) [Yan 1990]
Inhibitors (-) in Clostridium beijerinckii: NAD+ (double competitive, NAD+/CoA ratio is kept at 1:0.24) [Yan 1990]
KM in Clostridium beijerinckii: 0.0076 mM for NADH (forward reaction, with butyryl-CoA) [Yan 1990]; 0.0082 mM for NADH (forward reaction, with acetyl-CoA) [Yan 1990]; 0.0196 mM for acetyl-CoA (forward reaction, with NADPH) [Yan 1990]; 0.064 mM for CoA (reverse reaction, with 0.32 mM NAD+ and 11 mM butyraldehyde) [Yan 1990]; 0.0673 mM for NADPH (forward reaction, with butyryl-CoA) [Yan 1990]; 0.0715 mM for n-butyryl-CoA (forward reaction, with NADPH) [Yan 1990]; 0.154 mM for acetyl-CoA (forward reaction, with NADH) [Yan 1990]; 0.166 mM for n-butyryl-CoA (forward reaction, with NADH) [Yan 1990]; 0.206 mM for NADPH (forward reaction, with acetyl-CoA) [Yan 1990]; 0.25 mM for NAD+ (reverse reaction, with 0.12 mM CoA and 11 mM butyraldehyde) [Yan 1990]; 3.7 mM for Butyraldehyde (reverse reaction, with 0.32 mM NAD+ and 0.12 mM CoA) [Yan 1990]
Specific activity in Clostridium beijerinckii: 2 µmol/min/mg [Yan 1990]; 4.88 µmol/min/mg (undialyzed, anaerobically purified) [Yan 1990]; 9.62 µmol/min/mg (dialyzed, incubated with dithiothreitol and CoA) [Yan 1990]
Subunits in Clostridium beijerinckii: dimer (2 * 55000, SDS-PAGE) [Yan 1990]
Molecular weight in Clostridium beijerinckii: 55000 Da (2 * 55000, SDS-PAGE) [Yan 1990]; 100000 Da (gel filtration under anaerobic conditions) [Yan 1990]
pH optimum in Clostridium beijerinckii: 7 [Yan 1990]
pH range in Clostridium beijerinckii: 6-7 (NAD+ reduction) [Yan 1990]; 6.5-9.5 (activity of NADH oxidation increases between 6.5-9.5) [Yan 1990]
pH stability in Clostridium beijerinckii: 7 (more stable at pH 7 than at pH 6, 8 or 9 in either Tris acetate or potassium phosphate test buffer, at the same pH more stable in Tris acetate test buffer) [Yan 1990]
Stability in Clostridium beijerinckii: sensitive to O2, can be protected against O2 inactivation by dithiothreitol [Yan 1990]; with Tris acetate buffer at pH 7, less stable at higher buffer concentration between 10 and 150 mM [Yan 1990]
Storage in Clostridium beijerinckii: 5 mM dithiothreitol protects enzyme in crude extracts from O2-inactivation for at least 2 hours [Yan 1990]; addition of 140 mM KCl to 10 mM Tris acetate stabilizes as no activity is lost after 3 days [Yan 1990]; CoA and dithiothreitol restore a higher activity than one of these compounds alone [Yan 1990]; glycerol at 20%, vol/vol, stabilizes in 50 mM Tris acetate buffer at pH 7, as no activity is lost after 3 days at 4°C under argon [Yan 1990]
Purification in Clostridium beijerinckii: under anaerobic conditions [Yan 1990]
Substrates and products in Thermoanaerobacter sp.: acetaldehyde + CoA + NAD+ <=> acetyl-CoA + NADH + H+ [Loder 2015]; acetyl-CoA + NADH + H+ <=> acetaldehyde + CoA + NAD+ [Loder 2015]; butyraldehyde + CoA + NAD+ <=> butyryl-CoA + NADH + H+ [Loder 2015]; butyryl-CoA + NADH + H+ <=> butyraldehyde + CoA + NAD+ [Loder 2015]
Cofactors in Thermoanaerobacter sp.: NAD+ [Loder 2015]; NADH [Loder 2015]
KM in Thermoanaerobacter sp.: 0.0057 mM for butyryl-CoA (pH 7.9, 60°C) [Loder 2015]; 0.0094 mM for acetyl-CoA (pH 7.9, 60°C) [Loder 2015]; 0.0272 mM for butyryl-CoA (pH 7.9, 60°C) [Loder 2015]; 0.0836 mM for acetyl-CoA (pH 7.9, 60°C) [Loder 2015]; 3.23 mM for Butyraldehyde (pH 7.9, 60°C) [Loder 2015]; 22 mM for acetaldehyde (pH 7.9, 60°C) [Loder 2015]
kcat/KM in Thermoanaerobacter sp.: 1.09 mM-1 s-1 for acetaldehyde (pH 7.9, 60°C) [Loder 2015]; 7.11 mM-1 s-1 for Butyraldehyde (pH 7.9, 60°C) [Loder 2015]; 55.3 mM-1 s-1 for acetyl-CoA (pH 7.9, 60°C) [Loder 2015]; 381 mM-1 s-1 for acetyl-CoA (pH 7.9, 60°C) [Loder 2015]; 394 mM-1 s-1 for butyryl-CoA (pH 7.9, 60°C) [Loder 2015]; 833 mM-1 s-1 for butyryl-CoA (pH 7.9, 60°C) [Loder 2015]
Subunits in Thermoanaerobacter sp.: hexamer (6 * 97700, calculated, 6 * 94900, SDS-PAGE) [Loder 2015]; pentamer (5 * 51700, calculated, 5 * 52400, SDS-PAGE) [Loder 2015]
Molecular weight in Thermoanaerobacter sp.: 51700 Da (5 * 51700, calculated, 5 * 52400, SDS-PAGE) [Loder 2015]; 52400 Da (5 * 51700, calculated, 5 * 52400, SDS-PAGE) [Loder 2015]; 94900 Da (6 * 97700, calculated, 6 * 94900, SDS-PAGE) [Loder 2015]; 97700 Da (6 * 97700, calculated, 6 * 94900, SDS-PAGE) [Loder 2015]; 265000 Da (gel filtration) [Loder 2015]; 555000 Da (gel filtration) [Loder 2015]
Cloning in Thermoanaerobacter sp.: expression in Escherichia coli [Loder 2015]
Application in Thermoanaerobacter sp.: synthesis (synthetic pathway for n-butanol production from acetyl coenzyme at 70°C, using beta-ketothiolase Thl, 3-hydroxybutyryl-CoA dehydrogenase Hbd, and 3-hydroxybutyryl-CoA dehydratase Crt from Caldanaerobacter subterraneus subsp. tengcongensis, trans-2-enoyl-CoA reductase Ter from Spirochaeta thermophila and bifunctional aldehyde dehydrogenase AdhE and and butanol dehydrogenase in vitro. n-Butanol is produced at 70°C, but with different amounts of ethanol as a coproduct, because of the broad substrate specificities of AdhE, Bad, and Bdh. A reaction kinetics model, validated via comparison to in vitro experiments, is used to determine relative enzyme ratios needed to maximize n-butanol production. By using large relative amounts of Thl and Hbd and small amounts of Bad and Bdh, >70% conversion to n-butanol is observed in vitro, but with a 60% decrease in the predicted pathway flux) [Loder 2015]; synthesis (synthetic pathway for n-butanol production from acetyl-CoA at 70°C, using beta-ketothiolase Thl, 3-hydroxybutyryl-CoA dehydrogenase Hbd, and 3-hydroxybutyryl-CoA dehydratase Crt from Caldanaerobacter subterraneus subsp. tengcongensis, trans-2-enoyl-CoA reductase Ter from Spirochaeta thermophila and bifunctional aldehyde dehydrogenase AdhE and and butanol dehydrogenase in vitro. n-Butanol is produced at 70°C, but with different amounts of ethanol as a coproduct, because of the broad substrate specificities of AdhE, Bad, and Bdh. A reaction kinetics model, validated via comparison to in vitro experiments, is used to determine relative enzyme ratios needed to maximize n-butanol production. By using large relative amounts of Thl and Hbd and small amounts of Bad and Bdh, >70% conversion to n-butanol is observed in vitro, but with a 60% decrease in the predicted pathway flux) [Loder 2015]
Reaction and mechanism in Pseudomonas sp.: acetaldehyde + CoA + NAD+ = acetyl-CoA + NADH + H+ (part of a bifunctional enzyme complex that also displays 4-hydroxy-2-ketovalerate aldolase activity) [Manjasetty 2003]
Natural substrates and products in Pseudomonas sp.: acetaldehyde + CoA + NAD+ -> acetyl-CoA + NADH [Powlowski 1993]; acetaldehyde + CoA + NAD+ <=> acetyl-CoA + NADH (involved in degradation of toxic aromatic compounds via the intermediate catechol) [Manjasetty 2003]; DmpFG is a bifunctional enzyme comprised of an aldolase subunit, DmpG, and a dehydrogenase subunit, DmpF. The aldehyde intermediate produced by the aldolase is channeled directly through a buried molecular channel in the protein structure from the aldolase to the dehydrogenase active site. Binding and channeling of alternative substrates in the enzyme DmpFG, molecular dynamics, overview [Smith 2014]
Substrates and products in Pseudomonas sp.: formaldehyde + CoA + NAD+ -> formyl-CoA + NADH [Powlowski 1993]; isobutyraldehyde + CoA + NAD+ -> isobutyryl-CoA + NADH [Powlowski 1993]; n-butyraldehyde + CoA + NAD+ -> n-butyryl-CoA + NADH [Powlowski 1993]; propanal + CoA + NAD+ -> propionyl-CoA + NADH (initial rate of reaction with propanal is 2.7fold slower than that with acetaldehyde) [Powlowski 1993]; acetaldehyde + CoA + NAD+ <=> acetyl-CoA + NADH [Manjasetty 2003]
Cofactors in Pseudomonas sp.: CoA [Powlowski 1993, Manjasetty 2001, Platt 1995]; NAD+ [Powlowski 1993, Manjasetty 2003]; NADH (rate of reaction with NADP+ is only 7% of that with NAD+) [Powlowski 1993]
Inhibitors (-) in Pseudomonas sp.: iodoacetate [Manjasetty 2003]
Function in Pseudomonas sp.: metabolism (DmpFG catalyzes the final two steps of the meta-cleavage pathway of catechol and its methylated substituents. This pathway breaks down toxic waste products such as naphthalenes, salicylates, and benzoates to harmless metabolites) [Smith 2014]
Variants in Pseudomonas sp.: I159A (site-directed mutagenesis, the barrier into the dehydrogenase active site region has been virtually eliminated such that acetaldehyde is transported from one active site to the other in a downhill process) [Smith 2014]
Subunits in Pseudomonas sp.: tetramer (2 * 32500 + 2 * 39000, determined by nucleotide sequence, SDS-PAGE, two subunits of aldehyde dehydrogenase (acylating) and two of 4-hydroxy-2-ketovalerate) [Powlowski 1993]; tetramer (composed of two dimers, one dimer accounts for 4-hydroxy-2-ketovalerate aldolase, subunit size 37500, and one for acylating acetaldehyde dehydrogenase, subunit size 32500) [Manjasetty 2003]; DmpFG is a microbial enzyme comprised of two subunits DmpG and DmpF [Smith 2014]
Molecular weight in Pseudomonas sp.: 32500 Da (2 * 32500 + 2 * 39000, determined by nucleotide sequence, SDS-PAGE, two subunits of aldehyde dehydrogenase (acylating) and two of 4-hydroxy-2-ketovalerate) [Powlowski 1993]; 39000 Da (2 * 32500 + 2 * 39000, determined by nucleotide sequence, SDS-PAGE, two subunits of aldehyde dehydrogenase (acylating) and two of 4-hydroxy-2-ketovalerate) [Powlowski 1993]; 148000 Da (gel filtration, molecular mass of enzyme complex, occurs in complex with 4-hydroxy-2-ketovalerate) [Powlowski 1993]; 140000 Da [Manjasetty 2003]
pH range in Pseudomonas sp.: 6.5-8.5 (activity increases gradually over pH range from 6.5 to 8.5) [Powlowski 1993]
Stability in Pseudomonas sp.: activity is highest in HEPES buffer and somewhat lower in phosphate buffer, activity in Tris buffer is about half the rate in HEPES buffer [Powlowski 1993]
Storage in Pseudomonas sp.: -80°C, 10 mM phosphate buffer, pH 7.5, 1 mM dithiothreitol [Powlowski 1993]
Crystal structure in Pseudomonas sp.: hanging drop method, streak-seeding [Manjasetty 2001]
Cloning in Pseudomonas sp.: overexpression in Escherichia coli [Powlowski 1993]
Natural substrates and products in Propionibacterium freudenreichii: acetaldehyde + CoA + NAD+ -> acetyl-CoA + NADH [Hosoi 1979]; propanal + CoA + NAD+ <=> propionyl-CoA + NADH (fermentation of 1,2-propanediol) [Hosoi 1979]
Substrates and products in Propionibacterium freudenreichii: glutaraldehyde + CoA + NAD+ -> glutaryl-CoA + NADH [Hosoi 1979]; glyoxal + CoA + NAD+ -> glyoxyl-CoA + NADH [Hosoi 1979]; heptylaldehyde + CoA + NAD+ -> heptanoyl-CoA + NADH [Hosoi 1979]; hexylaldehyde + CoA + NAD+ -> hexanoyl-CoA + NADH [Hosoi 1979]; isobutyraldehyde + CoA + NAD+ -> isobutyryl-CoA + NADH [Hosoi 1979]; not: formaldehyde, octylaldehyde, benzaldehyde, D,L-glyceraldehyde, glycolaldehyde [Hosoi 1979]; n-butyraldehyde + CoA + NAD+ <=> n-butyryl-CoA + NADH [Hosoi 1979]; propanal + CoA + NAD+ -> propionyl-CoA + NADH (fermentation of 1,2-propanediol) [Hosoi 1979]; valeraldehyde + CoA + NAD+ -> valeryl-CoA + NADH [Hosoi 1979]
Cofactors in Propionibacterium freudenreichii: CoA [Hosoi 1979]; NAD+ (no reaction with NADP+) [Hosoi 1979]
Activators (+) in Propionibacterium freudenreichii: 2-mercaptoethanol [Hosoi 1979]; sulfhydryl compound (requirement for reduced form) [Hosoi 1979]
KM in Propionibacterium freudenreichii: 0.04 mM for CoA [Hosoi 1979]; 0.43 mM for NAD+ [Hosoi 1979]; 1.5 mM for Valeraldehyde [Hosoi 1979]; 6.9 mM for propanal [Hosoi 1979]; 100 mM for acetaldehyde [Hosoi 1979]
Specific activity in Propionibacterium freudenreichii: 83.7 µmol/min/mg [Hosoi 1979]
Subunits in Propionibacterium freudenreichii: tetramer (4 * 48000, SDS-PAGE) [Hosoi 1979]
Molecular weight in Propionibacterium freudenreichii: 48000 Da (4 * 48000, SDS-PAGE) [Hosoi 1979]; 188000 Da (gel filtration) [Hosoi 1979]
pH range in Propionibacterium freudenreichii: 7-9.5 (30% of maximal activity at pH 7.0, 100% at pH 9.5) [Hosoi 1979]; 8.2-9.5 [Hosoi 1979]
Temperature optimum in Propionibacterium freudenreichii: 45 °C [Hosoi 1979]
Temperature range in Propionibacterium freudenreichii: 20-60 °C (55% of maximal activity at 20°C, 60% at 60°C) [Hosoi 1979]
Thermal stability in Propionibacterium freudenreichii: 70 °C (3 min, inactivation above) [Hosoi 1979]
Natural substrates and products in Chlamydomonas reinhardtii: acetyl-CoA + NADH + H+ <=> acetaldehyde + CoA + NAD+ [Van Lis 2017]; the bifunctional enzymes commonly produce ethanol from acetyl-CoA with acetaldehyde as intermediate [Van Lis 2017]
Substrates and products in Chlamydomonas reinhardtii: ADHE catalyzes the reversible NADH-mediated interconversions of acetyl-CoA, acetaldehyde, and ethanol but seemed to be poised toward the production of ethanol from acetaldehyde [Van Lis 2017]
Cofactors in Chlamydomonas reinhardtii: acetyl-CoA [Van Lis 2017]; CoA [Van Lis 2017]; NAD+ [Van Lis 2017]; NADH (NADH binding sites are Gly270-Gly291 and Glu599-Met622) [Van Lis 2017]
Metals and ions in Chlamydomonas reinhardtii: Fe2+ (the residues potentially involved in iron coordination are Asp727, His731, His797, and His811. Two signatures for iron-binding are identified in the ADH domain: ADH_iron_1 (residues 706-734) and ADH_iron_2 (residues 794-814)) [Van Lis 2017]
KM in Chlamydomonas reinhardtii: Michaelis-Menten kinetics [Van Lis 2017]; 0.0127 mM for acetyl-CoA (pH 7.0, temperature not specified in the publication) [Van Lis 2017]
Function in Chlamydomonas reinhardtii: evolution (distribution of ADHE among the five eukaryotic supergroups, overview) [Van Lis 2017]; malfunction (cells with increased ADHE abundance exhibit better survival under dark anoxia) [Van Lis 2017]; metabolism (analysis of the anerobic metabolic routes involving the enzyme in Chlamydomonas reinhardtii, overview) [Van Lis 2017]; physiological function (aldehyde/alcohol dehydrogenases (ADHEs) are bifunctional enzymes that commonly produce ethanol from acetyl-CoA with acetaldehyde as intermediate and play a key role in anaerobic redox balance in many fermenting bacteria. ADHEs are also present in photosynthetic unicellular eukaryotes) [Van Lis 2017]
Expression in Chlamydomonas reinhardtii: up-regulated (ADHE is upregulated under oxic conditions. Upregulation is observed in cells exposed to diverse physiological stresses, including zinc deficiency, nitrogen starvation, and inhibition of carbon concentration/fixation capacity. Cells with increased ADHE abundance exhibit better survival under dark anoxia. Zinc deficiency increases ADHE accumulation and fermentative abilities. Lack of RubisCO carboxylase activity or carbonic anhydrase 3, and impaired starch synthesis also induce the enzyme) [Van Lis 2017]
Localisation in Chlamydomonas reinhardtii: chloroplast stroma [Van Lis 2017]; the enzyme protein exhibits an extended N-terminus (about 60 residues), which serves as an intracellular targeting signal [Van Lis 2017]
Variants in Chlamydomonas reinhardtii: generation of enzyme overexpressing mutant strain 10-6C, which is a photosynthetic mutant impaired in CO2 assimilation because of a point mutation in the RBCL gene [Van Lis 2017]
Subunits in Chlamydomonas reinhardtii: homodimer (2 * 80000, SDS-PAGE) [Van Lis 2017]; homotetramer (4 * 80000, SDS-PAGE) [Van Lis 2017]; the enzyme is associated in dimers and higher order oligomers in the chloroplast. Domain structure, overview. In contrast to the native enzyme, the recombinant ADHE associates most predominantly into dimers. The native enzyme mostly occurs in multiple oligomeric forms [Van Lis 2017]
Molecular weight in Chlamydomonas reinhardtii: 180000-440000 Da (dimeric-tetrameric enzyme, native PAGE) [Van Lis 2017]
pH optimum in Chlamydomonas reinhardtii: 6.5-7 (assay at) [Van Lis 2017]
Cloning in Chlamydomonas reinhardtii: gene adhE, phylogenetic analysis, quantitative RT-PCR enzyme expression analysis [Van Lis 2017]
Purification in Chlamydomonas reinhardtii: native enzyme from chloroplast stroma by anion exchange chromatography and affinity chromatography, followed by ultracentrifugation [Van Lis 2017]
Natural substrates and products in Giardia intestinalis: acetaldehyde + CoA + NAD+ <=> acetyl-CoA + NADH [Sanchez 1998]; propanal + CoA + NAD+ <=> propionyl-CoA + NADH (is used 63% as efficiently as acetaldehyde) [Sanchez 1998]
Substrates and products in Giardia intestinalis: acetaldehyde + CoA + NAD+ <=> acetyl-CoA + NADH (enzyme carries aldehyde and alcohol dehydrogenase activity) [Sanchez 1998]; formaldehyde + CoA + NAD+ => formyl-CoA + NADH [Sanchez 1998]; isobutyraldehyde + CoA + NAD+ <=> isobutyryl-CoA + NADH [Sanchez 1998]; n-butyraldehyde + CoA + NAD+ -> n-butyryl-CoA + NADH [Sanchez 1998]
Cofactors in Giardia intestinalis: CoA [Sanchez 1998]; NAD+ (NAD+-specific) [Sanchez 1998]; NAD+ (no reaction with NADP+) [Sanchez 1998]
Inhibitors (-) in Giardia intestinalis: Ca2+ (5 mM causes 51% inhibition) [Sanchez 1998]; Disulfiram (0.01 mM causes 70% inhibition) [Sanchez 1998]; iodoacetamide (1 mM causes 88-96% inhibition) [Sanchez 1998]; Mg2+ (5 mM causes 51% inhibition) [Sanchez 1998]; Mn2+ (5 mM causes 84% inhibition) [Sanchez 1998]; p-chloromercuribenzoate (0.01 mM causes 88-96% inhibition) [Sanchez 1998]; Valproate (50 mM causes 20-46% inhibition) [Sanchez 1998]
KM in Giardia intestinalis: 0.018 mM for acetyl-CoA [Sanchez 1998]; 0.022 mM for NADH [Sanchez 1998]; 0.076 mM for CoA [Sanchez 1998]; 0.362 mM for acetaldehyde [Sanchez 1998]; 0.603 mM for propanal [Sanchez 1998]
Specific activity in Giardia intestinalis: 8.75 µmol/min/mg (bifunctional fusion protein of aldehyde and alcohol dehydrogenase) [Sanchez 1998]
Localisation in Giardia intestinalis: cytosol [Sanchez 1998]
Subunits in Giardia intestinalis: x * 95000, SDS-PAGE, amino acid sequence [Sanchez 1998]
Molecular weight in Giardia intestinalis: 95000 Da (x * 95000, SDS-PAGE, amino acid sequence) [Sanchez 1998]
pH optimum in Giardia intestinalis: 8.5 (NAD+ reduction) [Sanchez 1998]
Natural substrates and products in Thermoanaerobacter ethanolicus: acetaldehyde + CoA + NAD+ <=> acetyl-CoA + NADH [Burdette 1994]
Substrates and products in Thermoanaerobacter ethanolicus: n-butyraldehyde + CoA + NAD+ <=> n-butyryl-CoA + NADH [Burdette 1994]; acetyl-CoA + NADH + H+ -> acetaldehyde + NAD+ + CoA (AdhE is a bifunctional enzyme, containing both aldehyde dehydrogenase and alcohol dehydrogenase activities) [Keller 2017]
Cofactors in Thermoanaerobacter ethanolicus: CoA [Burdette 1994]; NAD+ (NADH-dependent) [Burdette 1994]; NADH [Burdette 1994, Keller 2017]
KM in Thermoanaerobacter ethanolicus: 0.029 mM for n-butyryl-CoA [Burdette 1994]; 0.037 mM for acetyl-CoA [Burdette 1994]; 0.063 mM for NADH [Burdette 1994]; 0.16 mM for CoA [Burdette 1994]; 0.44 mM for NAD+ [Burdette 1994]; 1.3 mM for acetaldehyde [Burdette 1994]; 2.3 mM for Butanal [Burdette 1994]
Specific activity in Thermoanaerobacter ethanolicus: 16 µmol/min/mg [Burdette 1994]
Variants in Thermoanaerobacter ethanolicus: expression of a mutant enzyme (with a glycine to aspartic acid mutation in the NADH binding site of the ADH domain of AdhE) in Pyrococcus furiosus from which the native aldehyde oxidoreductase (AOR) gene is deleted results in a reduced ethanol production to the background level [Keller 2017]
Subunits in Thermoanaerobacter ethanolicus: tetramer (4 * 100000, SDS-PAGE) [Burdette 1994]
Molecular weight in Thermoanaerobacter ethanolicus: 100000 Da (4 * 100000, SDS-PAGE) [Burdette 1994]; 360000 Da (gel filtration) [Burdette 1994]
pH optimum in Thermoanaerobacter ethanolicus: 7 (thioesterase activity) [Burdette 1994]; 8.5 (NAD+ reduction) [Burdette 1994]
Storage in Thermoanaerobacter ethanolicus: 4°C, anaerobically [Burdette 1994]
Cloning in Thermoanaerobacter ethanolicus: expression in Pyrococcus furiosus from which the native aldehyde oxidoreductase (AOR) gene is deleted. A strain containing the Thermoanaerobacter ethanolicus AdhE in a synthetic operon with AdhA is constructed. The AdhA gene is amplified from Thermoanaerobacter sp. X514. The amino acid sequence of AdhA from Thermoanaerobacter sp. X514 is identical to that of AdhA from Thermoanaerobacter ethanolicus. Of the bacterial strains expressing the various heterologous AdhE genes, only those containing AdhE and AdhA from Thermoanaerobacter sp. produced ethanol above background. The Thermoanaerobacter ethanolicus AdhEA strain containing both AdhE and AdhA produces the most ethanol (4.2 mM), followed by Thermoanaerobacter ethanolicus AdhE strain (2.6 mM), Thermoanaerobacter ethanolicus AdhA strain (1.8 mM) and Thermoanaerobacter sp. X514 AdhE strain (1.5 mM). Ethanol and acetate are the only major carbon end-products from glucose under these conditions. For these four strains, the amount of ethanol produced per estimated glucose consumed is increased from the background level to 1.2, 1.0, 0.8 and 0.7 respectively [Keller 2017]
Application in Thermoanaerobacter ethanolicus: biofuel production (expression in Pyrococcus furiosus from which the native aldehyde oxidoreductase (AOR) gene is deleted supports ethanol production. The highest amount of ethanol (estimated 61% theoretical yield) is produced when adhE and adhA from Thermoanaerobacter are co-expressed. A strain containing the Thermoanaerobacter ethanolicus AdhE in a synthetic operon with AdhA is constructed. The AdhA gene is amplified from Thermoanaerobacter sp. X514. The amino acid sequence of AdhA from Thermoanaerobacter sp. X514 is identical to that of AdhA from Thermoanaerobacter ethanolicus. Of the bacterial strains expressing the various heterologous AdhE genes, only those containing AdhE and AdhA from Thermoanaerobacter sp. produced ethanol above background. The Thermoanaerobacter ethanolicus AdhEA strain containing both AdhE and AdhA produces the most ethanol (4.2 mM), followed by Thermoanaerobacter ethanolicus AdhE strain (2.6 mM), Thermoanaerobacter ethanolicus AdhA strain (1.8 mM) and Thermoanaerobacter sp. X514 AdhE strain (1.5 mM). Ethanol and acetate are the only major carbon end-products from glucose under these conditions. For these four strains, the amount of ethanol produced per estimated glucose consumed is increased from the background level to 1.2, 1.0, 0.8 and 0.7 respectively. Although ethanol production from acetyl-CoA is demonstrated in Pyrococcus furiosus, the highest ethanol yield (from strain Thermoanaerobacter ethanolicus AdhEA) is still lower than that of the previously reported AAA pathway in Pyrococcus furiosus, which functions via native enzymes acetyl-CoA synthetase (ACS) and aldehyde oxidoreductase (AOR) along with heterologously expressed alcohol dehydrogenase (AdhA)) [Keller 2017]
Substrates and products in Citrobacter sp.: acetaldehyde + CoA + NAD+ -> acetyl-CoA + NADH [Tsuji 2016a]; acetaldehyde + NAD+ -> acetate + NADH + H+ [Tsuji 2016a]; butyraldehyde + CoA + NAD+ -> butanoyl-CoA + NADH (21% of the activity with acetaldehyde) [Tsuji 2016a]; bifunctional enzyme consisting of an N-terminal acetaldehyde dehydrogenase (ALDH) and a C-terminal alcohol dehydrogenase (ADH). The specificity constant (kcat/Km) is 47fold higher for acetaldehyde reductase than that for ethanol dehydrogenase [Tsuji 2016a]; propionaldehyde + CoA + NAD+ -> propanoyl-CoA + NADH (51.8% of the activity with acetaldehyde) [Tsuji 2016a]; valeraldehyde + CoA + NAD+ -> valeryl-CoA + NADH (5.6% of the activity with acetaldehyde) [Tsuji 2016a]
Cofactors in Citrobacter sp.: NAD+ (57fold preferred over NADP+) [Tsuji 2016a]; NADP+ (NAD+ is 57fold preferred over NADP+) [Tsuji 2016a]
KM in Citrobacter sp.: 10.5 mM for acetaldehyde (pH 7.0, 30°C) [Tsuji 2016a]
kcat in Citrobacter sp.: 13 s-1 for acetaldehyde (pH 7.0, 30°C) [Tsuji 2016a]
kcat/KM in Citrobacter sp.: 1.3 mM-1 s-1 for acetaldehyde (pH 7.0, 30°C) [Tsuji 2016a]
Specific activity in Citrobacter sp.: 0.11 µmol/min/mg (cofactor NADP+, pH 7.0, 30°C) [Tsuji 2016a]; 0.47 µmol/min/mg (cofactor NADP+, presence of CoA, pH 7.0, 30°C) [Tsuji 2016a]; 1.38 µmol/min/mg (cofactor NAD+, pH 7.0, 30°C) [Tsuji 2016a]; 7.36 µmol/min/mg (cofactor NAD+, presence of CoA, pH 7.0, 30°C) [Tsuji 2016a]
Localisation in Citrobacter sp.: membrane [Tsuji 2016a]
Subunits in Citrobacter sp.: tetramer (4 * 96000, SDS-PAGE) [Tsuji 2016a]
Molecular weight in Citrobacter sp.: 96000 Da (4 * 96000, SDS-PAGE) [Tsuji 2016a]; 400000 Da (gel filtration) [Tsuji 2016a]
pH optimum in Citrobacter sp.: 6.5 [Tsuji 2016a]
pH range in Citrobacter sp.: 5.5 (complete inactivation) [Tsuji 2016a]
Temperature optimum in Citrobacter sp.: 40 °C [Tsuji 2016a]
Thermal stability in Citrobacter sp.: 40 °C (inactivation above) [Tsuji 2016a]
Purification in Citrobacter sp.: ADHE cannot be solubilized from membrane with detergents such as 1% Triton X-100 or 1% sulfobetaine 3-12. The enzyme is easily dissociated from membrane by high-salt buffers containing either 1.0 M NaCl or (NH4)2SO4 without detergents [Tsuji 2016a]

Enzyme: EC 1.2.1.10: acetaldehyde dehydrogenase (acetylating).
Protein in Leuconostoc mesenteroides: IFO 3426 [Kazahaya 1972]; AdhE (Q5RLY6) [Koo 2005]
Names used in Leuconostoc mesenteroides: acetaldehyde dehydrogenase (acetaldehyde dehydrogenase from Leuconostoc mesenteroides is a bifunctional enzyme possessing alcohol dehydrogenase und acetaldehyde dehydrogenase domains) [Koo 2005]; AdhE [Koo 2005]
Protein in Clostridium beijerinckii: studied in [Yan 1990]
Protein in Thermoanaerobacter sp.: B0K315, B0K4A2 [Loder 2015]
Names used in Thermoanaerobacter sp.: AdhE (bifunctional enzyme, catalyzes reactions of EC 1.1.1.1 and EC 1.2.1.10) [Loder 2015]; BAD [Loder 2015]; Teth514_0627 [Loder 2015]; Teth514_1942 [Loder 2015]
Protein in Pseudomonas sp.: studied in [Powlowski 1993, Manjasetty 2001, Platt 1995, Manjasetty 2003]; dmpF (Q52060) (dmpF) [Smith 2014]
Names used in Pseudomonas sp.: 4-hydroxy-2-ketovalerate aldolase/acylating acetaldehyde dehydrogenase (bifunctional enzyme) [Manjasetty 2003]; DmpFG [Smith 2014]
Protein in Propionibacterium freudenreichii: studied in [Hosoi 1979]
Protein in Chlamydomonas reinhardtii: adhE (Q1RS84) [Van Lis 2017]
Names used in Chlamydomonas reinhardtii: AdhE [Van Lis 2017]; aldehyde/alcohol dehydrogenase [Van Lis 2017]; see also EC 1.1.1.1 [Van Lis 2017]
Protein in Giardia intestinalis: srain WB [Sanchez 1998]
Protein in Thermoanaerobacter ethanolicus: studied in [Burdette 1994]; C7IV28 [Keller 2017]
Names used in Thermoanaerobacter ethanolicus: AdhE (bifunctional enzyme, containing both aldehyde dehydrogenase and alcohol dehydrogenase activities) [Keller 2017]
Protein in Citrobacter sp.: studied in [Tsuji 2016a]
Names used in Citrobacter sp.: AdhE [Tsuji 2016a]

References:
[Burdette 1994] Burdette, D.; Zeikus, J.G. Purification of acetaldehyde dehydrogenase and alcohol dehydrogenases from Thermoanaerobacter ethanolicus 39E and characterization of the secondary-alcohol dehydrogenase (2 degrees Adh) as a bifunctional alcohol dehydrogenase-acetyl-CoA reductive thioesterase (1994), Biochem. J., 302, 163-170.
[Hosoi 1979] Hosoi, N.; Ozaki, C.; Kitamoto, Y.; Ichikawa, Y. Purification and properties of aldehyde dehydrogenase (acylating) from propionibacterium freudenreichii (1979), J. Ferment. Technol., 57, 418-427.
[Kazahaya 1972] Kazahaya, T.; Kawai, K.; Yashima, S.; Sasaki, Y. Aerobic dissimilation of glucose by heterolactic bacteria. III. Aldehyde dehydrogenase and alcohol dehydrogenase of Leuconostoc mesenteroides (1972), J. Gen. Appl. Microbiol., 18, 43-55.
[Yan 1990] Yan, R.T.; Chen, J.S. Coenzyme A-acylating aldehyde dehydrogenase from Clostridium beijerinckii NRRL B592 (1990), Appl. Environ. Microbiol., 56, 2591-2599.
[Powlowski 1993] Powlowski, J.; Sahlman, L.; Shingler, V. Purification and properties of the physically associated meta-cleavage pathway enzymes 4-hydroxy-2-ketovalerate aldolase and aldehyde dehydrogenase (acylating) from Pseudomonas sp. strain CF600 (1993), J. Bacteriol., 175, 377-385.
[Sanchez 1998] Sanchez, L.B. Aldehyde dehydrogenase (CoA-acetylating) and the mechanism of ethanol formation in the amitochondriate protist, Giardia lamblia (1998), Arch. Biochem. Biophys., 354, 57-64.
[Manjasetty 2001] Manjasetty, B.A.; Croteau, N.; Powlowski, J.; Vrielink, A. Crystallization and preliminary x-ray analysis of dmpFG-encoded 4-hydroxy-2-ketovalerate aldolase-aldehyde dehydrogenase (acylating) from Pseudomonas sp. strain CF600 (2001), Acta Crystallogr. Sect. D, 57, 582-585.
[Platt 1995] Platt, A.; Shingler, V.; Taylor, S.C.; Williams, P.A. The 4-hydroxy-2-oxovalerate aldolase and acetaldehyde dehydrogenase (acylating) encoded by the nahM and nahO genes of the naphthalene catabolic plasmid pWW60-22 provide further evidence of conservation of meta-cleavage pathway gene sequences (1995), Microbiology, 141, 223-233.
[Manjasetty 2003] Manjasetty, B.A.; Powlowski, J.; Vrielink, A. Crystal structure of a bifunctional aldolase-dehydrogenase: sequestering a reactive and volatile intermediate (2003), Proc. Natl. Acad. Sci. USA, 100, 6992-6997.
[Koo 2005] Koo, O.K.; Jeong, D.W.; Lee, J.M.; Kim, M.J.; Lee, J.H.; Chang, H.C.; Kim, J.H.; Lee, H.J. Cloning and characterization of the bifunctional alcohol/acetaldehyde dehydrogenase gene (adhE) in Leuconostoc mesenteroides isolated from kimchi (2005), Biotechnol. Lett., 27, 505-510.
[Smith 2014] Smith, N.E.; Vrielink, A.; Attwood, P.V.; Corry, B. Binding and channeling of alternative substrates in the enzyme DmpFG: a molecular dynamics study (2014), Biophys. J., 106, 1681-1690.
[Loder 2015] Loder, A.J.; Zeldes, B.M.; Garrison, G.D.; Lipscomb, G.L.; Adams, M.W.; Kelly, R.M. Alcohol selectivity in a synthetic thermophilic n-butanol pathway is driven by biocatalytic and thermostability characteristics of constituent enzymes (2015), Appl. Environ. Microbiol., 81, 7187-7200.
[Tsuji 2016a] Tsuji, K.; Yoon, K.S.; Ogo, S. Biochemical characterization of a bifunctional acetaldehyde-alcohol dehydrogenase purified from a facultative anaerobic bacterium Citrobacter sp. S-77 (2016), J. Biosci. Bioeng., 121, 253-258.
[Keller 2017] Keller, M.W.; Lipscomb, G.L.; Nguyen, D.M.; Crowley, A.T.; Schut, G.J.; Scott, I.; Kelly, R.M.; Adams, M.W. Ethanol production by the hyperthermophilic archaeon Pyrococcus furiosus by expression of bacterial bifunctional alcohol dehydrogenases (2017), Microb. Biotechnol., 10, 1535-1545.
[Van Lis 2017] Van Lis, R.; Popek, M.; Coute, Y.; Kosta, A.; Drapier, D.; Nitschke, W.; Atteia, A. Concerted up-regulation of aldehyde/alcohol dehydrogenase (ADHE) and starch in Chlamydomonas reinhardtii increases survival under dark anoxia (2017), J. Biol. Chem., 292, 2395-2410 .